Text mining of the figure suggests these Homo sapiens genes: UBE3A, TERT, RB1, TP53, KDM6B, CDK4, MDM2

Caption: HPV carcinogenesis. (A) According to the currently engrained model, the E7 protein initiates carcinogenesis by inactivating the retinoblastoma tumor suppressor protein (RB1). The resulting activation of E2F transcription factors causes TP53 activation, a cellular defense response that results in G1 cell cycle arrest and/or apoptosis. To thwart this response, the E6/UBE3A (E6AP) ubiquitin ligase complex targets TP53 for ubiquitylation and proteasomal degradation. To counteract telomere erosion, E6 also activates telomerase (TERT), which results in unlimited, aberrant cellular proliferation. (B) The revised model suggests that HPV E7 expression triggers a p16INK4A-mediated cellular defense response that is reminiscent of RAS oncogene-induced senescence (OIS). De novo p16INK4A expression is triggered by removal of repressive trimethyl marks on lysine 27 of histone H3 (H3K27me3) by the KDM6B histone demethylase. High-risk HPV E7 proteins have evolved to degrade RB1 to short-circuit the p16INK4A-mediated activation of RB1 tumor suppressor activity that is designed to trigger G1 cell cycle arrest and senescence (see also panel C). E7 expression also causes epigenetic derepression of the p14ARF promoter through a KDM6B-independent mechanism. As a consequence of removal of H3K27me3 repressive marks, HPV E7-expressing cells show dysregulated homeobox (HOX) gene expression, suggestive of loss of Polycomb-mediated repression and epigenetic reprogramming. HPV E7-expressing cells rapidly acquire an “addiction” to the KDM6A and KDM6B H3K27 demethylases and to p16INK4A tumor suppressor expression. See the text for details. (C) Oncogenic stress, such as that induced by the RAS oncoprotein, triggers a cell intrinsic tumor suppressor pathway, and this phenomenon is known as oncogene-induced senescence (OIS). OIS is initiated by transcriptional induction of the KDM6B H3K27 demethylase, which results in derepression of genes typically silenced by Polycomb group (PcG) proteins, such as the p16INK4A tumor suppressor, which inhibits CDK4/6 activity by abrogating complex formation with D-type cyclins (CCND). CDK4/6 inhibition causes accumulation of hypophosphorylated, active, RB1 tumor suppressor, which triggers G1 cell cycle arrest by forming a repressor complex with E2F/DP transcription factors. RB1 tumor suppressor activation also causes cellular senescence through a pathway that is largely E2F independent.
Paper: Human Papillomavirus Carcinogenesis: an Identity Crisis in the Retinoblastoma Tumor Suppressor Pathway. Karl Munger, et al. J Virol. 2015 May 1;89(9):4708-4711. PMC4403492, F1
Pathway figure: HPV carcinogenesis
